Olfr608 (MGI:MGI:3030442)
Organism: Mus musculus
Type: Gene Ontology causal activity model

Annotated activities:
- Or52ae7 acts causally upstream of or within sensory perception of smell [PMID 14611657]
- Or52ae7 acts causally upstream of or within G protein-coupled receptor signaling pathway [PMID 14611657]
- Or52ae7 has olfactory receptor activity [PMID 14611657]
Other statements:
- Or52ae7 (located in membrane) [PMID 14611657]